EC 1.14.13.39: nitric-oxide synthase (NADPH) (BRENDA) (part 6 of 15)
Reaction: 2 L-arginine + 2 NADPH + 2 H+ + 2 O2 = 2 Nomega-hydroxy-L-arginine + 2 NADP+ + 2 H2O

Cofactors (continued):
- NADPH (dependent on); Rattus norvegicus, Homo sapiens, Mus musculus, Felis catus, Drosophila melanogaster [Bush 1992, Hiki 1992, Yui 1991a, Knowles 1990b, Werner-Felmayer 1993, Baek 1993, Cote 1996, Ray 2007b]
- NADPH (electron flow within the neuronal nitric oxide synthase reductase domain includes hydride transfer from NADPH to FAD followed by two one-electron transfer reactions from FAD to FMN. Binding of the second NADPH is necessary to drive the full reduction of FMN and charge transfer and the subsequent interflavin electron transfer have distinct spectral features that can be monitored separately with stopped flow spectroscopy. Interflavin electron transfer reported at 600 nm is not limiting in nitric oxide synthase catalysis); Rattus norvegicus [Li 2013b]
- NADPH (in the neuronal enzyme, protein domain dynamics and calmodulin binding are implicated in regulating electron flow from NADPH, through the FAD and FMN cofactors, to the heme oxygenase domain, the site of NO generation. Binding of NADPH and calmodulin influence interdomain distance relationships as well as reaction chemistry); Rattus norvegicus [Sobolewska-Stawiarz 2014]
- NADPH (provided from the nicotinamide adenine dinucleotide phosphate-diaphorase (NADPH diaphorase) activity. In the brain, NADPH diaphorase (NADPH-d) and nNOS are strictly co-localized); Rattus norvegicus [Freire 2020]
- NADPH (required); Homo sapiens [Chen 2007]
- NADPH (required for catalysis); Mus musculus [Li 2007]
- NADPH (requirement, specific for, NADPH-diaphorase activity requires higher NADPH concentrations than nitric oxide formation); Rattus norvegicus [Schmidt 1992]
- nitroblue tetrazolium (activation); Sus scrofa [Klatt 1992b]
- tetrahydrobiopterin; Mus musculus, Rattus norvegicus [Wilson 2005, Saini 2006, Wei 2008]
- tetrahydrobiopterin (binding analysis); Mus musculus [Marechal 2007]
- tetrahydrobiopterin (oxidation product of BH4 is a protonated BH3 radical, key role of BH4 in protonation of Fe(II)-O2-, overview); Homo sapiens, Rattus norvegicus [Marchal 2005]
- tetrahydrobiopterin (required); Homo sapiens [Chen 2007]
- tetrahydrobiopterin (the cofactor tetrahydrobiopterin binds along the side of the heme); Mus musculus [Li 2007]

Metals and ions:
- Ca2+; Rattus norvegicus, Homo sapiens, Bos taurus, Mus musculus, Aplysia californica, Leishmania amazonensis, Triatoma infestans [Bredt 1990, Klatt 1992a, Ohshima 1992, Schmidt 1991, Knowles 1990b, Richards 1996, Reif 1995, Bodnarova 2005, Genestra 2006, Saini 2006, Settembrini 2007]
- Ca2+ (Ca2+/calmodulin is required for citrulline/NO formation and for superoxide formation in absence of tetrahydropterin); Homo sapiens [Xia 1998]
- Ca2+ (absolutely dependent on); Homo sapiens, Bos taurus [Werner-Felmayer 1993, Nam 1998]
- Ca2+ (activates); Homo sapiens [Karmohapatra 2007]
- Ca2+ (activates both isozymes); Oreochromis mossambicus x niloticus [Wang 2007a]
- Ca2+ (activation only in the presence of calmodulin); Sus scrofa, Bos taurus [Mayer 1990, Wolff 1992]
- Ca2+ (cerebellum enzyme is Ca2+-dependent); Rattus norvegicus [Hiki 1992, Sheng 1996]
- Ca2+ (constitutive endothelial and inducible membrane bound macrophage enzyme are strictly Ca2+-dependent); Mus musculus, Bos taurus [Hecker 1991]
- Ca2+ (dependent on); Drosophila melanogaster, Rattus norvegicus [Ray 2007a, Wei 2008]
- Ca2+ (dependent, NOS1 and NOS3); Mammalia [Wu 2009]
- Ca2+ (insoluble enzyme); Mus musculus, Bos taurus [Hecker 1991]
- Ca2+ (low levels of Ca2+ stimulate nNOS activity); Rattus norvegicus [Cantoni 2008]
- Ca2+ (macrophage enzyme); Mus musculus, Bos taurus [Hecker 1991]
- Ca2+ (no stimulation with exogenous Ca2+, inducible isoform from liver); Homo sapiens [Gerber 1997]
- Ca2+ (required); Rattus norvegicus, Ovis aries, Bos taurus, Nicotiana tabacum, Staphylococcus aureus, Drosophila melanogaster, Mus musculus, Homo sapiens [Mittal 1994, Conrad 2002, Garcia-Pascual 1996, Wolff 1994, Presta 1997, Chandok 2003, Hong 2003, Ray 2007b, Yan 2020, Chennoufi 2019, Guerby 2021]
- Ca2+ (required by eNOS, activates); Rattus norvegicus [Gao 2007]
- Ca2+ (required for calmodulin to bind and activate the enzyme, maximum calmodulin-dependent activity is measured at 1.5 mM CaCl2); Bos taurus [Tran 2008]
- Ca2+ (required for catalysis); Mus musculus [Li 2007]
- Ca2+ (required, calmodulin independent); Rattus norvegicus, Felis catus [Yui 1991b, Cote 1996]
- Ca2+ (requirement, brain, not liver or lung); Rattus norvegicus [Knowles 1990a]
- Ca2+ (retina enzyme is dependent on Ca2+); Rattus norvegicus [Sheng 1996]
- Ca2+ (slight activation); Mus musculus [Stuehr 1991a]
- Ca2+ (stimulation of mtNOS can be achieved by elevating mitochondrial Ca2+ (0.01-0.1 mM)); Rattus norvegicus [Ghafourifar 2008]
- Ca2+ (the enzyme bears Ca2+/calmodulin dependent cytochrome P-450 reductase activity which catalyzes cytochrome c reduction); Sus scrofa [Klatt 1992b]
- Ca2+ (the raise of intracellular calcium levels increases nNOS dephosphorylation and enzymatic activity); Homo sapiens [Aquilano 2008]
- Ca2+/calmodulin (activate the electron transfer); Homo sapiens [Chen 2007]
- Ca2+/calmodulin (calmodulin activates electron transfer from NADPH through three reductase domains to the oxygenase domain, controls constitutive isoforms through regulation of electron transfer between NADPH and heme); Rattus norvegicus [Ghosh 2006]
- Ca2+/calmodulin (calmodulin activates electron transfer from NADPH through three reductase domains to the oxygenase domain, controls constitutive isoforms through regulation of electrontransfer between NADPH and heme); Mus musculus, Homo sapiens [Ghosh 2006]
- Fe2+; Homo sapiens, Rattus norvegicus, Triatoma infestans [Marchal 2005, Settembrini 2007]
- Fe2+ (a cytochrome P450 enzyme); Rattus norvegicus [Gao 2007]
- Fe2+ (a heme enzyme); Drosophila melanogaster, Bacillus subtilis, Rattus norvegicus [Ray 2007a, Wang 2007b, Wei 2008]
- Fe2+ (a heme enzyme, frequencies of electron transfer, overview); Staphylococcus aureus, Bacillus subtilis [Chartier 2007b]
- Fe2+ (a heme enzyme, spectral comparison of the FeIII-NO and FeII-NO complexes of the bacterial NOSs, FeIII-NO complexes lack change in Fe-N-O frequencies upon (6R) 5,6,7,8-tetrahydro-L-biopterin binding to bacterial NOSs, overview. In the FeIII-NO complexes, both L-arginine and NOHA induced the Fe-N-O bending mode at nearly the same frequency as a result of a steric interaction between the substrates and the heme-bound NO, while in FeII-NO complexes the the Fe-N-O bending mode is no observed); Staphylococcus aureus, Bacillus subtilis [Chartier 2007a]
- Fe2+ (in heme); Rattus norvegicus [Seckler 2020]
- Fe2+ (in the heme); Mus musculus, Homo sapiens [Yan 2020, Chennoufi 2019, Guerby 2021]
- Fe2+ (in the heme cofactor); Rattus norvegicus [Tiso 2007]
- Fe2+ (in the heme cofactor, substrate-ligand interaction in the Fe2+-O2 complex, overview); Mus musculus [Li 2007]
- Fe2+ (required); Drosophila melanogaster [Ray 2007b]
- Iron; Homo sapiens, Rattus norvegicus [Xia 1998, Campos 1995]
- Iron (0.8 mol per mol of subunit); Homo sapiens [Leber 1999]
- Iron (0.83 mol per mol of subunit); Mus musculus [Abu-Soud 1995]
- Iron (0.88 mol per mol of recombinant enzyme monomer); Homo sapiens [Demady 2001]
- Iron (0.9-1.2 mol heme per mol of dimer); Mus musculus [Baek 1993]
- Iron (2 mol iron-protoporphyrin IX per mol enzyme dimer, the heme-iron is ferric, EPR-and light absorbance spectroscopy); Mus musculus, Rattus norvegicus [Stuehr 1992]
- Iron (as heme iron in protoporphyrin IX /heme, hemesubstrate interactions and heme-transitions, overview); Bacillus anthracis [Midha 2005]
- Iron (ferric heme); Rattus norvegicus [Panda 2003]
- Iron (heme); Rattus norvegicus [Panda 2004]
- Iron (heme iron); Mus musculus [Wilson 2005]
- Iron (heme iron, FMN/heme electron transfer); Mus musculus, Rattus norvegicus, Homo sapiens [Ghosh 2006]
- Iron (heme ligand is bound via C415); Mus musculus [Richards 1996]
- Iron (heme-iron); Homo sapiens, Mus musculus, Bos taurus [Leber 1999, Siddhanta 1996, Baek 1993, Presta 1997]
- Iron (low-spin heme iron, L-arginine and tetrahydrobiopterin bind and stabilize heme iron in five-coordinate high-spin state); Rattus norvegicus [Wang 2005]
- Iron (low-spin heme iron, L-arginine aud tetrahydrobiopterin bind and stabilize heme iron in five-coordinate high-spin state); Mus musculus [Wang 2005]
- Iron (mouse macrophage enzyme: cytochrome P-450 type hemoprotein); Mus musculus [White 1992]
- Iron (naturally occuring neuronal mutant with a 105-amino acid deletion in the heme-binding domain as a result of in-frame mutation by specific alternative splicing, contains heme, but shows no L-arginine and NADPH-dependent citrulline-forming activity in presence of Ca2+-promoted calmodulin, the heme coordination geometry is highly abnormal); Mus musculus [Iwasaki 1999]
- Iron (protoporphyrin IX heme); Mus musculus, Rattus norvegicus [White 1992, Rusche 1998, Baek 1993, Ghosh 1995, Abu-Soud 1995]
- Iron (required); Mus musculus [Baek 1993]
- Mg2+ (activates both isozymes); Oreochromis mossambicus x niloticus [Wang 2007a]
- O2 (oxygen tension influences the activity); Homo sapiens [Chen 2007]
- Zinc (0.43 mol per mol of subunit); Homo sapiens [Leber 1999]
- Zn2+ (bound by Cys104, Cys109, and Cys194 of isozyme iNOS oxygenase domain); Mus musculus [Ghosh 2006]

Activators (+):
- design and synthesis of a series of two-photon absorbing and photoactivatable NADPH analogues (NT 1 and NT2). These compounds bear one or two carboxymethyl group(s) on the 2'- or/and 3'-position(s) of the ribose in the adenosine moiety, instead of a 2'-phosphate group, and differ by the nature of the electron donor in their photoactivatable chromophore (replacing the nicotinamide moiety). Ability of NTs to photoinduce eNOS-dependent NO production in endothelial cells. Two compounds, those bearing a single carboxymethyl group on the 3'-position of the ribose, colocalize with the Golgi apparatus (the main intracellular location of eNOS) and display high intracellular two-photon brightness. Furthermore, a eNOS-dependent photooxidation is observed for these two compounds only, which is accompanied by a substantial intracellular NO production accounting for specific photocytotoxic effects. NT photoactivation efficiently triggers electron flow at the eNOS level and increases the basal production of NO by endothelial cells, structure-activity relationship of NTs in the cell context, overview; Homo sapiens [Chennoufi 2019]
- fibroblast growth factor-2 teratment up-regulates the enzyme in tectume, but down-regultes it in the optic nerve, overview; Lithobates pipiens [Soto 2006]
- hepatic isozyme iNOS expression is induced in chronic liver cirrhosis early stages; Rattus norvegicus [Wei 2005]
- iNOS is induced by pathogens and their components, e.g. induction in alveolar macropages by infection with the intracellular pathogen Mycobacterium bovis; Bos taurus [Widdison 2007]
- neopterin derivatives are completely inactive and do not bind to the enzyme; Homo sapiens [Klatt 1992a, Werner-Felmayer 1993]
- short-term (20-30 min) treatment of endothelial cells with the synthetic NO donor (Z)-1-[2-(2-aminoethyl)-N-(2-aminoethyl)amino](diazen-1-ium-1,2-diolate) increases the Ser1177 phosphorylation of the constitutively expressed endothelial NOS and the production of endogenous NO generated by eNOS from L-arginine, the phosphorylation of eNOS is Akt-dependent and completely reverted by the phosphatidylinositol-3 kinase inhibitor LY-294002; Homo sapiens [Schmidt 2008]
- (6R,S)-Methyl-tetrahydropterin (activation in the absence of biopterin, not as effective as tetrahydrobiopterin); Mus musculus [Hevel 1992]
- 2',3'-bis-O-(carboxymethyl)-5'-deoxy-5'-(4-([methyl(4-[(1E,3E)-4-[4-(methylamino)phenyl]buta-1,3-dien-1-yl]phenyl)amino]methyl)-1H-1,2,3-triazol-1-yl)adenosine (nanotrigger NT2-2); Homo sapiens [Chennoufi 2019]
- 2'-O-(carboxymethyl)-5'-deoxy-5'-(4-([methyl(4-[(1E,3E)-4-[4-(methylamino)phenyl]buta-1,3-dien-1-yl]phenyl)amino]methyl)-1H-1,2,3-triazol-1-yl)adenosine (nanotrigger NT2-6); Homo sapiens [Chennoufi 2019]
- 3'-O-(carboxymethyl)-5'-deoxy-5'-(4-([methyl(4-[(1E,3E)-4-[4-(methylamino)phenyl]buta-1,3-dien-1-yl]phenyl)amino]methyl)-1H-1,2,3-triazol-1-yl)adenosine (nanotrigger NT2-4); Homo sapiens [Chennoufi 2019]
- 5'-(4-([(4-[(1E,3E)-4-(4-aminophenyl)buta-1,3-dien-1-yl]phenyl)(methyl)amino]methyl)-1H-1,2,3-triazol-1-yl)-2',3'-bis-O-(carboxymethyl)-5'-deoxyadenosine (nanotrigger NT2-3); Homo sapiens [Chennoufi 2019]
- 5'-(4-([(4-[(1E,3E)-4-(4-aminophenyl)buta-1,3-dien-1-yl]phenyl)(methyl)amino]methyl)-1H-1,2,3-triazol-1-yl)-2'-O-(carboxymethyl)-5'-deoxyadenosine (nanotrigger NT2-7); Homo sapiens [Chennoufi 2019]
- 5'-(4-([(4-[(1E,3E)-4-(4-aminophenyl)buta-1,3-dien-1-yl]phenyl)(methyl)amino]methyl)-1H-1,2,3-triazol-1-yl)-3'-O-(carboxymethyl)-5'-deoxyadenosine (nanotrigger NT2-5); Homo sapiens [Chennoufi 2019]
- 5'-(4-([(4-[(1E,3E)-4-(4-aminophenyl)buta-1,3-dien-1-yl]phenyl)(methyl)amino]methyl)-1H-1,2,3-triazol-1-yl)-5'-deoxyadenosine (nanotrigger NT2-9); Homo sapiens [Chennoufi 2019]
- 5'-[2-[ethyl[4-[4-(4-aminophenyl)-1,3-butadienyl]phenyl]amino]ethylamino]-5'-oxo-5'-deoxyadenosine 2'-phosphoric acid (nanotrigger NT1); Homo sapiens [Chennoufi 2019]
- A-23187 (low levels of A-23187 stimulate nNOS activity); Rattus norvegicus [Cantoni 2008]
- Acetylsalicylic acid (maximal activation at 0.004 mM); Homo sapiens [Karmohapatra 2007]
- Ca2+/calmodulin (activate the electron transfer); Homo sapiens [Chen 2007]
- Ca2+/calmodulin (calmodulin activates electron transfer from NADPH through three reductase domains to the oxygenase domain, controls constitutive isoforms through regulation of electron transfer between NADPH and heme); Rattus norvegicus [Ghosh 2006]
- Ca2+/calmodulin (calmodulin activates electron transfer from NADPH through three reductase domains to the oxygenase domain, controls constitutive isoforms through regulation of electrontransfer between NADPH and heme); Mus musculus, Homo sapiens [Ghosh 2006]
- Calmodulin; Aplysia californica, Homo sapiens [Bodnarova 2005, Golser 2003, Chennoufi 2019, Guerby 2021]
- Calmodulin (Ca2+-calmodulin binds between the reductase and oxygenase domains to activate nitric-oxide synthesis. The enzyme adopts an ensemble of open and closed conformational states and that Ca2+-calmodulin binding induces a dramatic rearrangement of the reductase domain. Calmodulin-specific activation triggers release and rotation of the FMN subdomain to expose the flavin for electron transfer to the heme); Rattus norvegicus [Yokom 2014]
- Calmodulin (activates O2 consumption of eNOS); Rattus norvegicus [Gao 2007]
- Calmodulin (activates the neuronal NOS by binding and inhibiting the suppression through the C-terminal tail of the enzyme, overview); Rattus norvegicus [Tiso 2007]
- Calmodulin (in the neuronal enzyme, protein domain dynamics and calmodulin binding are implicated in regulating electron flow from NADPH, through the FAD and FMN cofactors, to the heme oxygenase domain, the site of NO generation. Binding of NADPH and calmodulin influence interdomain distance relationships as well as reaction chemistry. An important effect of calmodulin binding is to suppress adventitious electron transfer from nNOS to molecular oxygen and thereby preventing accumulation of reactive oxygen species); Rattus norvegicus [Sobolewska-Stawiarz 2014]
- Calmodulin (required); Nicotiana tabacum, Staphylococcus aureus, Mus musculus [Chandok 2003, Hong 2003, Yan 2020]
- Calmodulin (required for catalysis); Mus musculus [Li 2007]
- Calmodulin (substrate 2,6-dichlorophenolindophenol, about 10fold increase in activity in presence of calmodulin); Drosophila melanogaster [Sengupta 2003]
- dithiothreitol; Mus musculus, Bos taurus, Homo sapiens, Rattus norvegicus [Richards 1996, Wolff 1994, Reif 1995, Abu-Soud 1995, Presta 1997]
- dithiothreitol (requirement); Rattus norvegicus [Yui 1991a]
- heat shock protein 90 (heat shock protein 90 enhances the affinity of wild-type enzyme to NADPH, L-arginine, and calmodulin but not to Ca2+ and BH4); Bos taurus [Chen 2017]
- interferon gamma (activates); Mus musculus [Stuehr 1991a, Abu-Soud 1995]
- L-arginine (L-arginine strongly stimulates oxygen consumption of eNOS and inhibits that of nNOS, nonhydrolyzable L-arginine analogues are not stimulatory); Rattus norvegicus [Gao 2007]
- lipopolysaccharide (from Escherichia coli, activates); Mus musculus [Abu-Soud 1995]
- tetrahydrobiopterin; Homo sapiens, Staphylococcus aureus, Bacillus subtilis [Golser 2003, Chartier 2007b]
- thyroxin (0.001 mg thyroxin significantly increases nNOS activity and nNOS protein level to 153% compared to control); Rattus norvegicus [Serfozo 2008]

References:
[Knowles 1990a] Knowles, R.G.; Merrett, M.; Salter, M.; Moncada, S. Differential induction of brain, lung and liver nitric oxide synthase by endotoxin in the rat (1990), Biochem. J., 270, 833-836.
[Bredt 1990] Bredt, D.S.; Snyder, S.H. Isolation of nitric oxide synthetase, a calmodulin-requiring enzyme (1990), Proc. Natl. Acad. Sci. USA, 87, 682-685.
[Stuehr 1992] Stuehr, D.J.; Ikeda-Saito, M. Spectral characterization of brain and macrophage nitric oxide synthases. Cytochrome P-450-like hemeproteins that contain a flavin semiquinone radical (1992), J. Biol. Chem., 267, 20547-20550.
[Klatt 1992a] Klatt, P.; Heinzel, B.; Mayer, B.; Ambach, E.; Werner-Felmayer, G.; Wachter, H.; Werner, E.R. Stimulation of human nitric oxide synthase by tetrahydrobiopterin and selective binding of the cofactor (1992), FEBS Lett., 305, 160-162.
[Hevel 1992] Hevel, J.M.; Marletta, M.A. Macrophage nitric oxide synthase: relationship between enzyme-bound tetrahydrobiopterin and synthase activity (1992), Biochemistry, 31, 7160-7165.
[Schmidt 1992] Schmidt, H.H.H.W.; Smith, R.M.; Nakane, M.; Murad, F. Ca2+/calmodulin-dependent NO synthase type I: a biopteroflavoprotein with Ca2+/calmodulin-independent diaphorase and reductase activities (1992), Biochemistry, 31, 3243-3249.
[Bush 1992] Bush, P.A.; Gonzalez, N.E.; Griscavage, J.M.; Ignarro, L.J. Nitric oxide synthase from cerebellum catalyzes the formation of equimolar quantities of nitric oxide and citrulline from L-arginine (1992), Biochem. Biophys. Res. Commun., 185, 960-966.
[White 1992] White, K.A.; Marletta, M.A. Nitric oxide synthase is a cytochrome P-450 type hemoprotein (1992), Biochemistry, 31, 6627-6631.
[Klatt 1992b] Klatt, P.; Heinzel, B.; John, M.; Kastner, M.; Böhme, E.; Mayer, B. Ca2+/calmodulin-dependent cytochrome c reductase activity of brain nitric oxide synthase (1992), J. Biol. Chem., 267, 11374-11378.
[Stuehr 1991a] Stuehr, D.J.; Cho, H.J.; Kwon, N.S.; Weise, M.F.; Nathan, C.F. Purification and characterization of the cytokine-induced macrophage nitric oxide synthase: an FAD- and FMN-containing flavoprotein (1991), Proc. Natl. Acad. Sci. USA, 88, 7773-7777.
[Hiki 1992] Hiki, K.; Hattori, R.; Kawai, C.; Yui, Y. Purification of insoluble nitric oxide synthase from rat cerebellum (1992), J. Biochem., 111, 556-558.
[Ohshima 1992] Ohshima, H.; Oguchi, S.; Adachi, H.; Iida, S.; Suzuki, H.; Sugimura, T.; Esumi, H. Purification of nitric oxide synthase from bovine brain: immunological characterization and tissue distribution (1992), Biochem. Biophys. Res. Commun., 183, 238-244.
[Hecker 1991] Hecker, M.; Walsh, D.T.; Vane, J.R. On the substrate specificity of nitric oxide synthase (1991), FEBS Lett., 294, 221-224.
[Schmidt 1991] Schmidt, H.H.H.W.; Murad, F. Purification and characterization of a human NO synthase (1991), Biochem. Biophys. Res. Commun., 181, 1372-1377.
[Yui 1991a] Yui, Y.; Hattori, R.; Kosuga, K.; Eizawa, H.;Hiki, K.; Kawai, C. Purification of nitric oxide synthase from rat macrophages (1991), J. Biol. Chem., 266, 12544-12547.
[Yui 1991b] Yui, Y.; Hattori, R.; Kosuga, K.; Eizawa, H.;Hiki, K.; Ohkawa, S.; Ohnishi, K.; Terao, S.; Kawai, C. Calmodulin-independent nitric oxide synthase from rat polymorphonuclear neutrophils (1991), J. Biol. Chem., 266, 3369-3371.
[Knowles 1990b] Knowles, R.G.; Palacios, M.; Palmer, R.M.J.; Moncada, S. Kinetic characteristics of nitric oxide synthase from rat brain (1990), Biochem. J., 269, 207-210.
[Mayer 1990] Mayer, B.; John, M.; Böhme, E. Purification of a Ca2+/calmodulin-dependent nitric oxide synthase from porcine cerebellum. Cofactor-role of tetrahydrobiopterin (1990), FEBS Lett., 277, 215-219.
[Wolff 1992] Wolff, D.J.; Datto, G.A. Identification and characterization of a calmodulin-dependent nitric oxide synthase from GH3 pituitary cells (1992), Biochem. J., 285, 201-206.
[Werner-Felmayer 1993] Werner-Felmayer, G.; Werner, E.R.; Fuchs, D.; Hausen, A.; Mayer, B.; Reibnegger, G.; Weiss, G.; Wachter, H. Calcium/calmodulin-dependent nitric oxide synthase activity in the human cervix carcinoma cell line ME-180 (1993), Biochem. J., 289, 357-361.
[Leber 1999] Leber, A.; Hemmens, B.; Klosch, B.; Goessler, W.; Raber, G.; Mayer, B.; Schmidt, K. Characterization of recombinant human endothelial nitric-oxide synthase purified from the yeast Pichia pastoris (1999), J. Biol. Chem., 274, 37658-37664.
[Iwasaki 1999] Iwasaki, T.; Hori, H.; Hayashi, Y.; Nishino, T.; Tamura, K.; Oue, S.; Iizuka, T.; Ogura, T.; Esumi, H. Characterization of mouse nNOS2, a natural variant of neuronal nitric-oxide synthase produced in the central nervous system by selective alternative splicing (1999), J. Biol. Chem., 274, 17559-17566.
[Xia 1998] Xia, Y.; Tsai, A.L.; Berka, V.; Zweier, J.L. Superoxide generation from endothelial nitric-oxide synthase. A Ca2+/calmodulin-dependent and tetrahydrobiopterin regulatory process (1998), J. Biol. Chem., 273, 25804-25808.
[Campos 1995] Campos, K.L.; Giovanelli, J.; Kaufman, S. Characteristics of the nitric oxide synthase-catalyzed conversion of arginine to N-hydroxyarginine, the first oxygenation step in the enzymic synthesis of nitric oxide (1995), J. Biol. Chem., 270, 1721-1728.
[Siddhanta 1996] Siddhanta, U.; Wu, C.; Abu-Soud, H.M.; Zhang, J.; Ghosh, D.K.; Stuehr, D.J. Heme iron reduction and catalysis by a nitric oxide synthase heterodimer containing one reductase and two oxygenase domains (1996), J. Biol. Chem., 271, 7309-7312.
[Rusche 1998] Rusche, K.M.; Spiering, M.M.; Marletta, M.A. Reactions catalyzed by tetrahydrobiopterin-free nitric oxide synthase (1998), Biochemistry, 37, 15503-15512.
[Baek 1993] Baek, K.J.; Thiel, B.A.; Lucas, S.; Stuehr, D.J. Macrophage nitric oxide synthase subunits. Purification, characterization, and role of prosthetic groups and substrate in regulating their association into a dimeric enzyme (1993), J. Biol. Chem., 268, 21120-21129.
[Cote 1996] Cote, J.F.; Roberge, A.G. Nitric oxide synthase in cat brain: cofactors - enzyme-substrate interaction (1996), Free Radic. Biol. Med., 21, 109-115.
[Ghosh 1995] Ghosh, D.K.; Stuehr, D.J. Macrophage NO synthase: characterization of isolated oxygenase and reductase domains reveals a head-to-head subunit interaction (1995), Biochemistry, 34, 801-807.
[Nam 1998] Nam, S.W.; Seo, D.W.; Sung, D.S.; Han, J.W.; Hong, S.Y.; Lee, H.W. Nitric oxide synthase from bovine pancreas: purification and characterization (1998), Arch. Pharm. Res., 21, 128-134.
[Mittal 1994] Mittal, C.K.; Jadhav, A.L. Calcium-dependent inhibition of constitutive nitric oxide synthase (1994), Biochem. Biophys. Res. Commun., 203, 8-15.
[Conrad 2002] Conrad, K.P.; Powers, R.W.; Davis, A.K.; Novak, J. Citrulline is not the major product using the standard NOS activity assay on renal cortical homogenates (2002), Am. J. Physiol., 282, R303-R310.
[Garcia-Pascual 1996] Garcia-Pascual, A.; Costa, G.; Labadia, A.; Persson, K.; Triguero, D. Characterization of nitric oxide synthase activity in sheep urinary tract: functional implications (1996), Br. J. Pharmacol., 118, 905-914.
[Sheng 1996] Sheng, H.; Ignarro, L.J. Biochemical and immunohistochemical characterization of nitric oxide synthase in the rat retina (1996), Pharm. Res., 33, 29-34.
[Demady 2001] Demady, D.R.; Jianmongkol, S.; Vuletich, J.L.; Bender, A.T.; Osawa, Y. Agmatine enhances the NADPH oxidase activity of neuronal NO synthase and leads to oxidative inactivation of the enzyme (2001), Mol. Pharmacol., 59, 24-29.
[Richards 1996] Richards, M.K.; Clague, M.J.; Marletta, M.A. Characterization of C415 mutants of neuronal nitric oxide synthase (1996), Biochemistry, 35, 7772-7780.
[Wolff 1994] Wolff, D.J.; Lubeskie, A.; Umansky, S. The inhibition of the constitutive bovine endothelial nitric oxide synthase by imidazole and indazole agents (1994), Arch. Biochem. Biophys., 314, 360-366.
[Reif 1995] Reif, D.W.; McCreedy, S.A. N-Nitro-L-arginine and N-monomethyl-L-arginine exhibit a different pattern of inactivation toward the three nitric oxide synthases (1995), Arch. Biochem. Biophys., 320, 170-176.
[Gerber 1997] Gerber, N.C.; Nishida, C.R.; de Montellano, P.R.O. Characterization of human liver inducible nitric oxide synthase expressed in Escherichia coli (1997), Arch. Biochem. Biophys., 343, 249-253.
[Abu-Soud 1995] Abu-Soud, H.M.; Loftus, M.; Stuehr, D.J. Subunit dissociation and unfolding of macrophage NO synthase: relationship between enzyme structure, prosthetic group binding, and catalytic function (1995), Biochemistry, 34, 11167-11175.
[Presta 1997] Presta, A.; Liu, J.; Sessa, W.C.; Stuehr, D.J. Substrate binding and calmodulin binding to endothelial nitric oxide synthase coregulate its enzymic activity (1997), Nitric Oxide, 1, 74-87.
[Sengupta 2003] Sengupta, R.; Sahoo, R.; Mukherjee, S.; Regulski, M.; Tully, T.; Stuehr, D.J.; Ghosh, S. Characterization of Drosophila nitric oxide synthase: a biochemical study (2003), Biochem. Biophys. Res. Commun., 306, 590-597.
[Wang 2005] Wang, Z.Q.; Wei, C.C.; Santolini, J.; Panda, K.; Wang, Q.; Stuehr, D.J. A tryptophan that modulates tetrahydrobiopterin-dependent electron transfer in nitric oxide synthase regulates enzyme catalysis by additional mechanisms (2005), Biochemistry, 44, 4676-4690.
[Chandok 2003] Chandok, M.R.; Ytterberg, A.J.; van Wijk, K.J.; Klessig, D.F. The pathogen-inducible nitric oxide synthase (iNOS) in plants is a variant of the P protein of the glycine decarboxylase complex (2003), Cell, 113, 469-482.
[Hong 2003] Hong, I.S.; Kim, Y.K.; Choi, W.S.; Seo, D.W.; Yoon, J.W.; Han, J.W.; Lee, H.Y.; Lee, H.W. Purification and characterization of nitric oxide synthase from Staphylococcus aureus (2003), FEMS Microbiol. Lett., 222, 177-182.
[Panda 2003] Panda, K.; Adak, S.; Aulak, K.S.; Santolini, J.; McDonald, J.F.; Stuehr, D.J. Distinct influence of N-terminal elements on neuronal nitric-oxide synthase structure and catalysis (2003), J. Biol. Chem., 278, 37122-37131.
[Panda 2004] Panda, K.; Adak, S.; Konas, D.; Sharma, M.; Stuehr, D.J. A conserved aspartate (Asp-1393) regulates NADPH reduction of neuronal nitric-oxide synthase: implications for catalysis (2004), J. Biol. Chem., 279, 18323-18333.
[Bodnarova 2005] Bodnarova, M.; Martasek, P.; Moroz, L.L. Calcium/calmodulin-dependent nitric oxide synthase activity in the CNS of Aplysia californica: biochemical characterization and link to cGMP pathways (2005), J. Inorg. Biochem., 99, 922-928.
[Golser 2003] Golser, R.; Gorren, A.C.; Mayer, B.; Schmidt, K. Functional characterization of Glu298Asp mutant human endothelial nitric oxide synthase purified from a yeast expression system (2003), Nitric Oxide, 8, 7-14.
[Genestra 2006] Genestra, M.; Guedes-Silva, D.; Souza, W.J.; Cysne-Finkelstein, L.; Soares-Bezerra, R.J.; Monteiro, F.P.; Leon, L.L. Nitric oxide synthase (NOS) characterization in Leishmania amazonensis axenic amastigotes (2006), Arch. Med. Res., 37, 328-333.
[Midha 2005] Midha, S.; Mishra, R.; Aziz, M.A.; Sharma, M.; Mishra, A.; Khandelwal, P.; Bhatnagar, R. Cloning, expression, and characterization of recombinant nitric oxide synthase-like protein from Bacillus anthracis (2005), Biochem. Biophys. Res. Commun., 336, 346-356.
[Marchal 2005] Marchal, S.; Gorren, A.C.; Andersson, K.K.; Lange, R. Hunting oxygen complexes of nitric oxide synthase at low temperature and high pressure (2005), Biochem. Biophys. Res. Commun., 338, 529-535.
[Wilson 2005] Wilson, D.J.; Rafferty, S.P.; Konermann, L. Kinetic unfolding mechanism of the inducible nitric oxide synthase oxygenase domain determined by time-resolved electrospray mass spectrometry (2005), Biochemistry, 44, 2276-2283.
[Soto 2006] Soto, I.; Lopez-Roca, T.; Blagburn, J.M.; Blanco, R.E. Changes in nNOS and NADPH diaphorase in frog retina and tectum after axotomy and FGF-2 application (2006), Brain Res., 1103, 65-75.
[Chen 2007] Chen, K.; Popel, A.S. Vascular and perivascular nitric oxide release and transport: Biochemical pathways of neuronal nitric oxide synthase (NOS1) and endothelial nitric oxide synthase (NOS3) (2007), Free Radic. Biol. Med., 42, 811-822.
[Ghosh 2006] Ghosh, D.K.; Holliday, M.A.; Thomas, C.; Weinberg, J.B.; Smith, S.M.; Salerno, J.C. Nitric-oxide synthase output state. Design and properties of nitric-oxide synthase oxygenase/FMN domain constructs (2006), J. Biol. Chem., 281, 14173-14183.
[Saini 2006] Saini, R.; Patel, S.; Saluja, R.; Sahasrabuddhe, A.A.; Singh, M.P.; Habib, S.; Bajpai, V.K.; Dikshit, M. Nitric oxide synthase localization in the rat neutrophils: immunocytochemical, molecular, and biochemical studies (2006), J. Leukoc. Biol., 79, 519-528.
[Wei 2005] Wei, C.L.; Hon, W.M.; Lee, K.H.; Khoo, H.E. Temporal expression of hepatic inducible nitric oxide synthase in liver cirrhosis (2005), World J. Gastroenterol., 11, 362-367.
[Karmohapatra 2007] Karmohapatra, S.K.; Chakraborty, K.; Kahn, N.N.; Sinha, A.K. The role of nitric oxide in aspirin induced thrombolysis in vitro and the purification of aspirin activated nitric oxide synthase from human blood platelets (2007), Am. J. Hematol., 82, 986-995.
[Chartier 2007a] Chartier, F.J.; Couture, M. Interactions between substrates and the haem-bound nitric oxide of ferric and ferrous bacterial nitric oxide synthases (2007), Biochem. J., 401, 235-245.
[Ray 2007a] Ray, S.S.; Tejero, J.; Wang, Z.Q.; Dutta, T.; Bhattacharjee, A.; Regulski, M.; Tully, T.; Ghosh, S.; Stuehr, D.J. Oxygenase domain of Drosophila melanogaster nitric oxide synthase: unique kinetic parameters enable a more efficient NO release (2007), Biochemistry, 46, 11857-11864.
[Ray 2007b] Ray, S.S.; Sengupta, R.; Tiso, M.; Haque, M.M.; Sahoo, R.; Konas, D.W.; Aulak, K.; Regulski, M.; Tully, T.; Stuehr, D.J.; Ghosh, S. Reductase domain of Drosophila melanogaster nitric-oxide synthase: redox transformations, regulation, and similarity to mammalian homologues (2007), Biochemistry, 46, 11865-11873.
[Tiso 2007] Tiso, M.; Tejero, J.; Panda, K.; Aulak, K.S.; Stuehr, D.J. Versatile regulation of neuronal nitric oxide synthase by specific regions of its C-terminal tail (2007), Biochemistry, 46, 14418-14428.
[Settembrini 2007] Settembrini, B.P.; Coronel, M.F.; Nowicki, S.; Nighorn, A.J.; Villar, M.J. Distribution and characterization of nitric oxide synthase in the nervous system of Triatoma infestans (Insecta: Heteroptera) (2007), Cell Tissue Res., 328, 421-430.
[Li 2007] Li, D.; Kabir, M.; Stuehr, D.J.; Rousseau, D.L.; Yeh, S.R. Substrate- and isoform-specific dioxygen complexes of nitric oxide synthase (2007), J. Am. Chem. Soc., 129, 6943-6951.
[Wang 2007a] Wang, W.S.; Hung, S.W.; Lin, Y.H.; Tu, C.Y.; Wong, M.L.; Chiou, S.H.; Shieh, M.T. Purification and localization of nitric oxide synthases from hybrid tilapia (Nile tilapia x Mozambique tilapia) (2007), J. Aquat. Anim. Health, 19, 168-178.
[Marechal 2007] Marechal, A.; Mattioli, T.A.; Stuehr, D.J.; Santolini, J. Activation of peroxynitrite by inducible nitric-oxide synthase: a direct source of nitrative stress (2007), J. Biol. Chem., 282, 14101-14112.
[Chartier 2007b] Chartier, F.J.; Couture, M. Substrate-specific interactions with the heme-bound oxygen molecule of nitric-oxide synthase (2007), J. Biol. Chem., 282, 20877-20886.
[Wang 2007b] Wang, Z.; Lawson, R.J.; Buddha, M.R.; Wei, C.; Crane, B.R.; Munro, A.W.; Stuehr, D.J. Bacterial flavodoxins support nitric oxide production by Bacillus subtilis nitric-oxide synthase (2007), J. Biol. Chem., 282, 2196-2202.
[Gao 2007] Gao, Y.T.; Roman, L.J.; Martasek, P.; Panda, S.P.; Ishimura, Y.; Masters, B.S. Oxygen metabolism by endothelial nitric-oxide synthase (2007), J. Biol. Chem., 282, 28557-28565.
[Wei 2008] Wei, C.C.; Wang, Z.Q.; Tejero, J.; Yang, Y.P.; Hemann, C.; Hille, R.; Stuehr, D.J. Catalytic reduction of a tetrahydrobiopterin radical within nitric-oxide synthase (2008), J. Biol. Chem., 283, 11734-11742.
[Widdison 2007] Widdison, S.; Ashley, G.R.; Howard, C.J.; Coffey, T.J. Characterisation of bovine inducible nitric oxide synthase (2007), Vet. Immunol. Immunopathol., 117, 302-309.
[Tran 2008] Tran, Q.K.; Leonard, J.; Black, D.J.; Persechini, A. Phosphorylation within an autoinhibitory domain in endothelial nitric oxide synthase reduces the Ca2+ concentrations required for calmodulin to bind and activate the enzyme (2008), Biochemistry, 47, 7557-7566.
[Schmidt 2008] Schmidt, A.; Bilgasem, S.; Lorkowski, S.; Vischer, P.; Voelker, W.; Breithardt, G.; Siegel, G.; Buddecke, E. Exogenous nitric oxide regulates activity and synthesis of vascular endothelial nitric oxide synthase (2008), Eur. J. Clin. Invest., 38, 476-485.
[Cantoni 2008] Cantoni, O.; Palomba, L.; Persichini, T.; Mariotto, S.; Suzuki, H.; Colasanti, M. Pivotal role of arachidonic acid in the regulation of neuronal nitric oxide synthase activity and inducible nitric oxide synthase expression in activated astrocytes (2008), Methods Enzymol., 440, 243-252.
[Ghafourifar 2008] Ghafourifar, P.; Parihar, M.S.; Nazarewicz, R.; Zenebe, W.J.; Parihar, A. Detection assays for determination of mitochondrial nitric oxide synthase activity; advantages and limitations (2008), Methods Enzymol., 440, 317-334.
[Aquilano 2008] Aquilano, K.; Baldelli, S.; Rotilio, G.; Ciriolo, M.R. Role of nitric oxide synthases in Parkinsons disease: a review on the antioxidant and anti-inflammatory activity of polyphenols (2008), Neurochem. Res., 33, 2416-2426.
[Serfozo 2008] Serfozo, Z.; Kiss, P.; Kukor, Z.; Lontay, B.; Palatka, K.; Varga, V.; Erdodi, F.; Elekes, K. Thyroid hormones affect the level and activity of nitric oxide synthase in rat cerebral cortex during postnatal development (2008), Neurochem. Res., 33, 569-578.
[Wu 2009] Wu, G.; Bazer, F.W.; Davis, T.A.; Kim, S.W.; Li, P.; Marc Rhoads, J.; Carey Satterfield, M.; Smith, S.B.; Spencer, T.E.; Yin, Y. Arginine metabolism and nutrition in growth, health and disease (2009), Amino Acids, 37, 153-168.
[Li 2013b] Li, H.; Jamal, J.; Chreifi, G.; Venkatesh, V.; Abou-Ziab, H.; Poulos, T.L. Dissecting the kinetics of the NADP(+)-FADH2 charge transfer complex and flavin semiquinones in neuronal nitric oxide synthase (2013), J. Inorg. Biochem., 124, 1-10.
[Sobolewska-Stawiarz 2014] Sobolewska-Stawiarz, A.; Leferink, N.G.; Fisher, K.; Heyes, D.J.; Hay, S.; Rigby, S.E.; Scrutton, N.S. Energy landscapes and catalysis in nitric-oxide synthase (2014), J. Biol. Chem., 289, 11725-11738 .
[Yokom 2014] Yokom, A.L.; Morishima, Y.; Lau, M.; Su, M.; Glukhova, A.; Osawa, Y.; Southworth, D.R. Architecture of the nitric-oxide synthase holoenzyme reveals large conformational changes and a calmodulin-driven release of the FMN domain (2014), J. Biol. Chem., 289, 16855-16865 .
[Chen 2017] Chen, Y.; Jiang, B.; Zhuang, Y.; Peng, H.; Chen, W. Differential effects of heat shock protein 90 and serine 1179 phosphorylation on endothelial nitric oxide synthase activity and on its cofactors (2017), PLoS ONE, 12, e0179978 .
[Yan 2020] Yan, J.; Shang, F.F.; He, A.; Hu, S.; Luo, S.; Xia, Y. N-Glycosylation at Asn695 might suppress inducible nitric oxide synthase activity by disturbing electron transfer (2020), Acta Biochim. Biophys. Sin., 52, 1360-1372 .
[Chennoufi 2019] Chennoufi, R.; Cabrie, A.; Nguyen, N.H.; Bogliotti, N.; Simon, F.; Cinquin, B.; Tauc, P.; Boucher, J.L.; Slama-Schwok, A.; Xie, J.; Deprez, E. Light-induced formation of NO in endothelial cells by photoactivatable NADPH analogues targeting nitric-oxide synthase (2019), Biochim. Biophys. Acta, 1863, 1127-1137 .
[Freire 2020] Freire, M.A.M.; Lima, R.R.; Nascimento, P.C.; Gomes-Leal, W.; Pereira, A. Effects of methylmercury on the pattern of NADPH diaphorase expression and astrocytic activation in the rat (2020), Ecotoxicol. Environ. Saf., 201, 110799 .
[Guerby 2021] Guerby, P.; Tasta, O.; Swiader, A.; Pont, F.; Bujold, E.; Parant, O.; Vayssiere, C.; Salvayre, R.; Negre-Salvayre, A. Role of oxidative stress in the dysfunction of the placental endothelial nitric oxide synthase in preeclampsia (2021), Redox Biol., 40, 101861 .
[Seckler 2020] Seckler, J.M.; Shen, J.; Lewis, T.H.J.; Abdulameer, M.A.; Zaman, K.; Palmer, L.A.; Bates, J.N.; Jenkins, M.W.; Lewis, S.J. NADPH diaphorase detects S-nitrosylated proteins in aldehyde-treated biological tissues (2020), Sci. Rep., 10, 21088 .